NUCB1: pathway-derived functional interactions
Reactome functional interaction network. Organism: Homo sapiens.

NUCB1 acts on and is acted on by [activation, catalysis, same complex, shared input] FAM20C.
NUCB1 is acted on by [activation] FAM20A.